VEGF signaling interactions
Molecular and Clinical Aspects of Targeting the VEGF Pathway in Tumors. Grzegorz Korpanty, et al. J Oncol. 2010;2010:652320. PMC2902148, F1

VEGF signaling interactions. The VEGF family can bind to VEGFR1, VEGFR2, and VEGFR3 inducing signaling cascades to promote vasculogenesis, angiogenesis, and lymphangiogenesis, respectively.

Candidate Homo sapiens genes, from OCR of the figure and alias matching: VEGFC, VEGFB, PIGF, VEGFA, NRP2, NRP1
